ctbp2l (ZFIN:ZDB-GENE-050902-1)
GO-CAM causal activity model. Organism: Danio rerio.

Annotated activities:
- ctbp2l acts causally upstream of or within clustering of voltage-gated calcium channels [PMID 21350006]
- ctbp2l acts causally upstream of or within synapse assembly involved in innervation [PMID 21350006]
Other statements:
- ctbp2l (located in basolateral plasma membrane) [PMID 20809954]